Text mining of the figure suggests these Homo sapiens genes: WIF1, SOST, LRP5, LRP6, CTNNB1

Caption: Targeted therapy for osteoporosis. miR-203 activates the Wnt/β-catenin signaling pathway by inhibiting the expression of DKK1. Romosozumab promotes the conduction of the Wnt/β-catenin signaling pathway by preventing sclerostin from binding to LRP5/6. Icariin and gossypol can inhibit the interaction between WIF1 and Wnt protein, thereby regulating the transcription of downstream target genes. This activation of the Wnt/β-catenin signaling pathway ultimately alleviates the occurrence and development of osteoporosis. DKK1: Dickkopf-1; LRP5/6: Lipoprotein receptor-related protein 5/6; WIF1: WNT inhibitory factor 1
Paper: Inhibitors of the Wnt pathway in osteoporosis: A review of mechanisms of action and potential as therapeutic targets. Jiayi Song, et al. Biomol Biomed. 2025 Mar 1;25(3). PMC12010972, F4
Pathway figure: Targeted therapy for osteoporosis
